MNXR183274: UDP-alpha-D-galactose:N-acetyl-beta-D-glucosaminyl-(1->3)-beta-D-galactosyl-(1->4)-beta-D-glucosyl-(1<->1)-ceramide 4-beta-D-galactosyltransferase

Reaction: UDP + D-Galactosyl-1,4-N-acetyl-beta-D-glucosaminyl-1,3-beta-D-galactosyl- 1,4-beta-D-glucosylceramide = UDP-alpha-D-galactose + Ceramidetrihexoside
Not balanced or not checked.
Compounds:
- UDP (MNXM1102128; chebi:58223), C9H11N2O12P2, charge -3, SMILES O=C1C=CN([C@@H]2O[C@H](COP(=O)([O-])OP(=O)([O-])[O-])[C@@H](O)[C@H]2O)C(=O)N1
- D-Galactosyl-1,4-N-acetyl-beta-D-glucosaminyl-1,3-beta-D-galactosyl- 1,4-beta-D-glucosylceramide (MNXM91545; seedM:cpd02994), C45H79N2O23*, charge 0, SMILES [*]C(=O)N[C@@H](CO[C@@H]1O[C@H](CO)[C@@H](O[C@@H]2O[C@H](CO)[C@H](O)[C@H](O[C@@H]3O[C@H](CO)[C@@H](O[C@@H]4O[C@H](CO)[C@H](O)[C@H](O)[C@H]4O)[C@H](O)[C@H]3NC(C)=O)[C@H]2O)[C@H](O)[C@H]1O)[C@H](O)/C=C/CCCCCCCCCCCCC
- UDP-alpha-D-galactose (MNXM1104754; chebi:66914), C15H22N2O17P2, charge -2, SMILES O=C1C=CN([C@@H]2O[C@H](COP(=O)([O-])OP(=O)([O-])O[C@H]3O[C@H](CO)[C@H](O)[C@H](O)[C@H]3O)[C@@H](O)[C@H]2O)C(=O)N1
- Ceramidetrihexoside (MNXM729844; seedM:cpd02942), C39H69N2O18*, charge 0, SMILES [*]C(=O)N[C@@H](CO[C@@H]1O[C@H](CO)[C@@H](O[C@@H]2O[C@H](CO)[C@H](O)[C@H](O[C@@H]3O[C@H](CO)[C@@H](O)[C@H](O)[C@H]3NC(C)=O)[C@H]2O)[C@H](O)[C@H]1O)[C@H](O)/C=C/CCCCCCCCCCCCC
EC numbers: 2.4.1.275 (neolactotriaosylceramide beta-1,4-galactosyltransferase)

The same reaction in each source database:
- ModelSEED rxn39956 (UDP-alpha-D-galactose:N-acetyl-beta-D-glucosaminyl-(1->3)-beta-D-galactosyl-(1->4)-beta-D-glucosyl-(1<->1)-ceramide 4-beta-D-galactosyltransferase): UDP-galactose + Ceramidetrihexoside = UDP + D-Galactosyl-1,4-N-acetyl-beta-D-glucosaminyl-1,3-beta-D-galactosyl- 1,4-beta-D-glucosylceramide
- ModelSEED rxn41015: Ceramidetrihexoside + UDP-D-galactopyranose = UDP + D-Galactosyl-1,4-N-acetyl-beta-D-glucosaminyl-1,3-beta-D-galactosyl- 1,4-beta-D-glucosylceramide
